Organism: Bifidobacterium adolescentis (strain ATCC 15703 / DSM 20083 / NCTC 11814 / E194a)

Member: D-alanine--D-alanine ligase, gene ddl (BAD_0186), UniProt A0ZZT4, EC 6.3.2.4
  2 D-alanine + ATP = D-alanyl-D-alanine + ADP + phosphate + H(+) [RHEA:11224]
  Cofactors: Mg(2+), Mn(2+)
  Location: Cytoplasm
  Evidence for the pathway: by sequence model
Member: Phospho-N-acetylmuramoyl-pentapeptide-transferase, gene mraY (BAD_1104), UniProt A1A2F2, EC 2.7.8.13
  UDP-N-acetyl-alpha-D-muramoyl-L-alanyl-gamma-D-glutamyl-meso-2,6-diaminopimeloyl-D-alanyl-D-alanine + di-trans,octa-cis-undecaprenyl phosphate = di-trans,octa-cis-undecaprenyl diphospho-N-acetyl-alpha-D-muramoyl-L-alanyl-D-glutamyl-meso-2,6-diaminopimeloyl-D-alanyl-D-alanine + UMP [RHEA:28386]
  Cofactors: Mg(2+)
  Location: Cell membrane; Multi-pass membrane protein
  Function: Catalyzes the initial step of the lipid cycle reactions in the biosynthesis of the cell wall peptidoglycan: transfers peptidoglycan precursor phospho-MurNAc-pentapeptide from UDP-MurNAc-pentapeptide onto the lipid carrier undecaprenyl phosphate, yielding undecaprenyl-pyrophosphoryl-MurNAc-pentapeptide, known as lipid I.
  Evidence for the pathway: by sequence model
Member: UDP-N-acetylmuramate--L-alanine ligase, gene murC (BAD_1100), UniProt A1A2E8, EC 6.3.2.8
  UDP-N-acetyl-alpha-D-muramate + L-alanine + ATP = UDP-N-acetyl-alpha-D-muramoyl-L-alanine + ADP + phosphate + H(+) [RHEA:23372]
  Location: Cytoplasm
  Function: Cell wall formation.
  Evidence for the pathway: by sequence model
Member: UDP-N-acetylmuramoylalanine--D-glutamate ligase, gene murD (BAD_1103), UniProt A1A2F1, EC 6.3.2.9
  UDP-N-acetyl-alpha-D-muramoyl-L-alanine + D-glutamate + ATP = UDP-N-acetyl-alpha-D-muramoyl-L-alanyl-D-glutamate + ADP + phosphate + H(+) [RHEA:16429]
  Location: Cytoplasm
  Function: Cell wall formation. Catalyzes the addition of glutamate to the nucleotide precursor UDP-N-acetylmuramoyl-L-alanine (UMA).
  Evidence for the pathway: by sequence model
Member: UDP-N-acetylglucosamine--N-acetylmuramyl-(pentapeptide) pyrophosphoryl-undecaprenol N-acetylglucosamine transferase, gene murG (BAD_1101), UniProt A1A2E9, EC 2.4.1.227
  di-trans,octa-cis-undecaprenyl diphospho-N-acetyl-alpha-D-muramoyl-L-alanyl-D-glutamyl-meso-2,6-diaminopimeloyl-D-alanyl-D-alanine + UDP-N-acetyl-alpha-D-glucosamine = di-trans,octa-cis-undecaprenyl diphospho-[N-acetyl-alpha-D-glucosaminyl-(1->4)]-N-acetyl-alpha-D-muramoyl-L-alanyl-D-glutamyl-meso-2,6-diaminopimeloyl-D-alanyl-D-alanine + UDP + H(+) [RHEA:31227]
  Location: Cell membrane; Peripheral membrane protein; Cytoplasmic side
  Function: Cell wall formation. Catalyzes the transfer of a GlcNAc subunit on undecaprenyl-pyrophosphoryl-MurNAc-pentapeptide (lipid intermediate I) to form undecaprenyl-pyrophosphoryl-MurNAc-(pentapeptide)GlcNAc (lipid intermediate II).
  Evidence for the pathway: by sequence model
Member: Glutamate racemase, gene murI (BAD_1168), UniProt A1A2L6, EC 5.1.1.3
  L-glutamate = D-glutamate [RHEA:12813]
  Evidence for the pathway: by sequence model

Pathway: peptidoglycan biosynthesis (cell wall biogenesis) in Bifidobacterium adolescentis (strain ATCC 15703 / DSM 20083 / NCTC 11814 / E194a).
